Reactive oxygen species (ROS) generation and their effect on AM activation during exposure of lungs to environmental toxicants and pathogens:
The Cell with Many Faces: Lung Macrophage Plasticity and Function in Response to Environmental and Pathogenic Insults. Shubham Dubey, et al. Physiol Rev. 2026 Jul 01;106(3). PMC13134451, F3

(A) Environmental toxicants such as particulate matter, silica, asbestos, and pathogens are phagocytosed by AM, leading to autophagolysosomal formation and generation of cytosolic ROS. Ozone and other environmental agents cause epithelial cell damage by oxidation of phospholipids (OxPL) and lipid peroxidation of the components of surfactants (LPP). These active byproducts cause the production of DAMPs, which lead to the activation of AM. (B) Cytosolic ROS also produced through NOX (NADPH oxidase) activate macrophages via NF-Kβ and HIF-1α pathways towards a pro-inflammatory phenotype and enhances glycolytic pathways. Cellular stress and altered activity of enzymes including electron transport chain (ETC) trigger the generation of mitochondrial ROS (mtROS). mtROS damages mitochondrial DNA which forms DAMPs that activate the NLRP3 inflammasome leading to the further activation of the macrophages.(685) Figure created with a licensed version of Biorender.com

Automatic matches of the figure's words to Homo sapiens gene names (unchecked): CS, LPP, NLRP3
